MNXR154783: L Aspartate 3 hydroxylase

Reaction: Erythro 3 HydroxyL aspartate (MNXM1091759) + CO2 (MNXM13) + succinate (MNXM25) = L-aspartate (MNXM1364497) + 2-oxoglutarate (MNXM1368744) + O2 (MNXM735438)
Not balanced or not checked.
Compounds:
- Erythro 3 HydroxyL aspartate (MNXM1091759; biggM:3hasp__L)
- CO2 (MNXM13; chebi:16526), CO2, charge 0, SMILES O=C=O
- succinate (MNXM25; chebi:30031), C4H4O4, charge -2, SMILES O=C([O-])CCC(=O)[O-]
- L-aspartate (MNXM1364497; chebi:29991), C4H6NO4, charge -1, SMILES [NH3+][C@@H](CC(=O)[O-])C(=O)[O-]
- 2-oxoglutarate (MNXM1368744; chebi:16810), C5H4O5, charge -2, SMILES O=C([O-])CCC(=O)C(=O)[O-]
- O2 (MNXM735438; chebi:15379), O2, charge 0, SMILES O=O

The same reaction in each source database:
- BiGG ASP3H (L Aspartate 3 hydroxylase): CO2 CO2 + Succinate + Erythro 3 HydroxyL aspartate = 2-Oxoglutarate + L-Aspartate + O2 O2
